Gluconeogenesis in Solibacter usitatus (strain Ellin6076)

Class: Carbohydrate biosynthesis

Member: Triosephosphate isomerase, gene tpiA (Acid_6502), UniProt Q01SE4, EC 5.3.1.1
  D-glyceraldehyde 3-phosphate = dihydroxyacetone phosphate [RHEA:18585]
  Location: Cytoplasm
  Evidence for the pathway: by sequence model
